Data on one enzyme class from the literature (BRENDA) (part 2 of 12)
Reaction: ATP + H2O + Na+[side 1] + K+[side 2] = ADP + phosphate + Na+[side 2] + K+[side 1]

Reaction and mechanism:
- ATP + H2O + Na+[side 1] + K+[side 2] = ADP + phosphate + Na+[side 2] + K+[side 1] (formation of a phosphorylated intermediate); Cavia porcellus [Post 1965]
- ATP + H2O + Na+[side 1] + K+[side 2] = ADP + phosphate + Na+[side 2] + K+[side 1] (reaction sequence and transport mechanism); Mammalia [Robinson 1979]
- ATP + H2O + Na+[side 1] + K+[side 2] = ADP + phosphate + Na+[side 2] + K+[side 1] (the enzyme gamma subunit is located adjacent to the M2-M6-M9 pocket of the alpha subunit at the transmembrane-extracellular interface. During the E1 to E2 transition, there is no relative change in distance between the alpha and gamma subunits but there is a relative change in distance between the beta and gamma subunits); Ovis aries [Dempski 2008]

Natural substrates and products:
- Na+K+-ATPase actively participates in the regulation of endosomal pH value and endocytosed membrane traffic; Homo sapiens [Feldmann 2007]
- electrogenic Na+K+-ATPase partially contributes to the ustained hyperpolarization of endothelial cells in response to acetylcholine; Rattus norvegicus [Bondarenko 2006]
- subunit isoform alpha2 abundance is higher in the t-tubules than in the surface sarcolemma. The isoform is functinally coupled to the Na+/Ca2+-exchanger and can regulate Ca2+ handling without changing global concentration of Na+; Rattus norvegicus [Swift 2007]
- ADP + phosphate + Na+/out -> ATP + H2O + Na+/in; Rhinella marina, Rattus norvegicus, Canis lupus familiaris, Lumbricus terrestris, Homo sapiens, Sus scrofa, Oryctolagus cuniculus, Cavia porcellus [Horisberger 2004, Clausen 2004, Petrushanko 2006, Gao 2005, Volkov 2006, Kreydiyyeh 2006, Liang 2006, White 2006, Kang 2004, Lee 2005, Capendeguy 2005, William 2005, Periyasamy 2005, Yuan 2005]
- ADP + phosphate + Na+/out -> ATP + H2O + Na+/in (each cycle extrudes 3 Na+ from the cell and moves 2 K+ into the cell with utilization of 1 ATP); Rattus norvegicus, Mus musculus, Mammalia [Kim Moon 2005, Peluffo 2004a, Wang Xue 2005, Peluffo 2004b, Vinciguerra 2005]
- ADP + phosphate + Na+/out <=> ATP + H2O + Na+/in (each cycle extrudes 3 Na+ from the cell and moves 2 K+ into the cell with utilization of 1 ATP); Mammalia [Martin 2005]
- ATP + H2O + 3 Na+/in + 2 K+/out -> ADP + phosphate + 3 Na+/out + 2 K+/in; Mus musculus, Bos taurus [Booth 2014, Thundathil 2012]
- ATP + H2O + 3 Na+[side 1] + 2 K+[side 2] -> ADP + phosphate + 3 Na+[side 2] + 2 K+[side 1]; Homo sapiens [El Moussawi 2018]
- ATP + H2O + K+/in -> ADP + phosphate + K+/out; Rhinella marina, Rattus norvegicus, Canis lupus familiaris, Lumbricus terrestris, Homo sapiens, Sus scrofa, Oryctolagus cuniculus, Mus musculus, Cavia porcellus, Mammalia [Horisberger 2004, Clausen 2004, Kim Moon 2005, Petrushanko 2006, Peluffo 2004a, Gao 2005, Volkov 2006, Kreydiyyeh 2006, Liang 2006, White 2006, Wang Xue 2005, Kang 2004, Lee 2005, Peluffo 2004b, Capendeguy 2005, William 2005, Periyasamy 2005, Yuan 2005, Vinciguerra 2005]
- ATP + H2O + K+/in <=> ADP + phosphate + K+/out; Mammalia [Martin 2005]
- ATP + H2O + Mg2+[side 1] -> ADP + phosphate + Mg2+[side 2]; Opsanus beta [Hansen 2021]
- ATP + H2O + Na+/in + K+/out -> ADP + phosphate + Na+/out + K+/in; Sus scrofa, Rattus norvegicus, Homo sapiens, Oryctolagus cuniculus, Mus musculus, Felis catus, Cavia porcellus, Squalus acanthias, Takifugu obscurus, Solea senegalensis, Ovis aries, Danio rerio, Macrobrachium rosenbergii, Xiphopenaeus kroyeri, Oreochromis niloticus, Electrophorus electricus, Gallus gallus, Monopterus albus, Drosophila melanogaster, Bos taurus [Chen 2010, Benziane 2009, Ochiai 2009, Takada 2009, Gramigni 2009, Zhang 2010, Liu 2009, Potter 2009, Sapia 2010, Piacente 2009, Bruening 2009, Garcia 2010, Nguyen 2009, Ogawa 2009, Li 2014, Panin 2014, Armesto 2015, Holm 2015, Galva 2012, Doganli 2012, Petrovic 2013, Franca 2013, Leone 2015, de Juan-Sanz 2013, Berret 2013]
- ATP + H2O + Na+/in + K+/out -> ADP + phosphate + Na+/out + K+/in; further papers [Sibarov 2012, Qiang 2013, Yang 2014, Kanai 2013, Ching 2015, Oliveira 2015, Chen 2013, Dias 2014, Sepp 2014, Roy 2013, Laursen 2015, Hickey 2012]
- ATP + H2O + Na+/in + K+/out -> ADP + phosphate + Na+/out + K+/in (creation of a electrochemical gradient of Na+ ions into and K+ ions out of the cell); Mammalia [Skou 1988]
- ATP + H2O + Na+/in + K+/out -> ADP + phosphate + Na+/out + K+/in (enzyme plays a crucial role in cellular ion homeostasis); Homo sapiens [Crambert 2000]
- ATP + H2O + Na+/in + K+/out -> ADP + phosphate + Na+/out + K+/in (may not play a significant role in adaption in freshwater crustaceans); Macrobrachium rosenbergii [Wilder 2000]
- ATP + H2O + Na+/in + K+/out -> ADP + phosphate + Na+/out + K+/in (modelling of enzyme function in neurons in absence or presence of ethanol, overview); Rattus norvegicus [Botta 2010]
- ATP + H2O + Na+[side 1] + K+[side 2] -> ADP + phosphate + Na+[side 2] + K+[side 1]; Bos taurus, Rattus norvegicus, Sus scrofa, Luciobarbus capito, Trachemys scripta, Oreochromis urolepis hornorum x Oreochromis mossambicus, Oreochromis mossambicus x Oreochromis urolepis hornorum, Oreochromis mossambicus, Oreochromis urolepis hornorum, Macrobrachium amazonicum, Clibanarius vittatus, Cardisoma guanhumi, Brachionus koreanus [Gregersen 2016, Sampaio 2018, Geng 2016, Wu 2018, Liang 2017, Stecyk 2017, Zhu 2018, Fabri 2019, Monti 2018, Antunes 2017, Farias 2017, Lucena 2017, Ramalho 2018, Kim 2016]

Enzyme: EC 7.2.2.13: Na+/K+-exchanging ATPase.
Protein:
- further papers [de Juan-Sanz 2013, Berret 2013, Sibarov 2012, Qiang 2013, Yang 2014, Kanai 2013, Scherzer 2015, Oliveira 2015, Booth 2014, Dias 2014, Sepp 2014, Roy 2013, Thundathil 2012, Hickey 2012, Sampaio 2018, Geng 2016, Liang 2017, Fabri 2019, Monti 2018, Antunes 2017, Farias 2017, Lucena 2017, Ramalho 2018, El Moussawi 2018]
- 9 different isoenzymes; Homo sapiens [Crambert 2000]
- New Zealand white rabbit; Oryctolagus cuniculus [Gramigni 2009]
- S type; Brachionus koreanus [Kim 2016]
- Senegalese sole; Solea senegalensis [Armesto 2015]
- Spargue-Dawley rats; Rattus norvegicus [Botta 2010]
- Sprague Dawley rat; Rattus norvegicus [Kang 2004]
- Sprague-Dawley rat; Rattus norvegicus [Kim Moon 2005, Kreydiyyeh 2006, Periyasamy 2005, Yuan 2005]
- Sprague-Dawley rats; Rattus norvegicus [Nguyen 2009]
- Wistar rat; Rattus norvegicus [Clausen 2004]
- Wistar rats; Rattus norvegicus [Sapia 2010]
- Wistar-Kyoto rats; Rattus norvegicus [Liu 2009]
- commercial product; Sus scrofa [Krinulovic 2006]
- freshwater shrimp; Macrobrachium olfersii [Furriel 2001]
- hyper- and hypothyroid adult rats; Rattus norvegicus [Carageorgiou 2007]
- juvenile shrimp fed diet rich/low in highly unsaturated fatty acids; Penaeus vannamei [Hurtado 2007]
- male adult Wistar rats; Rattus norvegicus [Bruening 2009]
- newborn lamb; Ovis aries [Kim 2006]
- ox; Bos taurus [Taniguchi 1972]
- patients with familial rapid-onset dystonia parkinsonism; Homo sapiens [Rodacker 2006]
- red-eared slider turtle; Trachemys scripta [Stecyk 2017]
- three Na,K-ATPase isozymes, alpha1beta1, alpha2beta1, and alpha3beta1; Homo sapiens [Potter 2009]
- untrained volunteers; Homo sapiens [Green 2008]
- with induced neonatal hypothyroidism; Rattus norvegicus [Billimoria 2006]
- A0A8F2DDI6, A0A8F2IHC2 (A0A8F2DDI6: Na+/K+-ATPase alpha 1b subunit; A0A8F2IHC2: Na+/K+-ATPase alpha 1a subunit); Opsanus beta [Hansen 2021]
- atn1 (Q4H132); Squalus acanthias [Ogawa 2009]
- ATP1A1 (C0KXH0) (alpha-1 subunit); Crocodylus porosus [Cramp 2010]
- ATP1A1 (P05024); Sus scrofa [Lifshitz 2006, Laursen 2015]
- ATP1A1 (P05024) (alpha-subunit); Sus scrofa [Yatime 2011]
- ATP1A1 (P05024), ATP1B1 (P05027) (subunits alpha and beta); Sus scrofa [Wu 2018]
- ATP1A1 (Q08DA1), ATP1B1 (G3MWR4), FXYD2 (Q04645) (subunits alpha and beta and gamma); Bos taurus [Gregersen 2016]
- atp1a1 (Q9YH26) (subunit alpha-1b); Oreochromis mossambicus [Tipsmark 2011]
- F8V2T5 (alpha-subunit); Pareledone sp., Pareledone sp. GG-2011 [Galarza-Munoz 2011]
- F8V2T6 (alpha-subunit); Octopus bimaculatus [Galarza-Munoz 2011]
- Q7ZZK6 (alpha subunit isoform 1); Danio rerio [Langenbacher 2012]
- Q98SL3 (subunit alpha); Electrophorus electricus [Ching 2015]
- R9WNK8; Oreochromis mossambicus x Oreochromis urolepis hornorum [Zhu 2018]
- R9WPC9; Oreochromis urolepis hornorum x Oreochromis mossambicus [Zhu 2018]
- R9WPP1; Oreochromis mossambicus [Zhu 2018]
- R9WR11; Oreochromis urolepis hornorum [Zhu 2018]
- T2B3R7; Monopterus albus [Chen 2013]

References:
[Post 1965] Post, R.L.; Sen, A.K.; Rosenthal, A.S. A phosphorylated intermediate in adenosine triphosphate-dependent sodium potassium transport across kidney membranes (1965), J. Biol. Chem., 240, 1437-1445.
[Wilder 2000] Wilder, M.N.; Huong, D.T.T.; Atmomarsono, M.; Hien, T.T.T.; Phu, T.Q.; Yang, W.J. Characterization of Na/K-ATPase in Macrobrachium rosenbergii and the effect of changing salinity on enzymatic activity (2000), Comp. Biochem. Physiol. A, 125, 377-388.
[Crambert 2000] Crambert, G.; Hasler, U.; Beggah, A.T.; Yu, C.; Modyanov, N.N.; Horisberger, J.D.; Lelievre, L.; Geering, K. Transport and pharmacological properties of nine different human Na,K-ATPase isoenzymes (2000), J. Biol. Chem., 275, 1976-1986.
[Robinson 1979] Robinson, J.D.; Flashner, M.S. The (Na+ + K+)-activated ATPase. Enzymic and transport properties (1979), Biochim. Biophys. Acta, 549, 145-176.
[Taniguchi 1972] Taniguchi, K.; Iida, S. Two apparently different oubain binding sites of (Na+-K+)-ATPase (1972), Biochim. Biophys. Acta, 288, 98-102.
[Skou 1988] Skou, J.C. Overview: the Na,K-pump (1988), Methods Enzymol., 156, 1-25.
[Furriel 2001] Furriel, R.P.; McNamara, J.C.; Leone, F.A. Nitrophenylphosphate as a tool to characterize gill Na(+), K(+)-ATPase activity in hyperregulating Crustacea (2001), Comp. Biochem. Physiol. A, 130, 665-676.
[Horisberger 2004] Horisberger, J.D.; Kharoubi-Hess, S.; Guennoun, S.; Michielin, O. The Fourth Transmembrane Segment of the Na,K-ATPase a Subunit: A systematic mutagenesis study (2004), J. Biol. Chem., 279, 29542-29550.
[Clausen 2004] Clausen, T.; Overgaard, K.; Nielsen, O.B. Evidence that the Na+-K+ leak/pump ratio contributes to the difference in endurance between fast- and slow-twitch muscles (2004), Acta Physiol. Scand., 180, 209-216.
[Kim Moon 2005] Kim Moon, Y.; Liang Guo, H.; Kim Ji, A.; Park Seong, H.; Hah Jong, S.; Suh Suk, H. Contribution of Na+-K+ pump and KIR currents to extracellular pH-dependent changes of contractility in rat superior mesenteric artery (2005), Am. J. Physiol., 289, H792-800.
[Petrushanko 2006] Petrushanko, I.; Bogdanov, N.; Bulygina, E.; Grenacher, B.; Leinsoo, T.; Boldyrev, A.; Gassmann, M.; Bogdanova, A. Na-K-ATPase in rat cerebellar granule cells is redox sensitive (2006), Am. J. Physiol. Regul. Integr. Comp. Physiol., 290, R916-925.
[Peluffo 2004a] Peluffo, R.D. Effect of ADP on Na(+)-Na(+) exchange reaction kinetics of Na,K-ATPase (2004), Biophys. J., 87, 883-898.
[Gao 2005] Gao, J.; Wang, W.; Cohen, I.S.; Mathias, R.T. Transmural gradients in Na/K pump activity and [Na+]I in canine ventricle (2005), Biophys. J., 89, 1700-1709.
[Volkov 2006] Volkov, E.M.; Sabirova, A.R.; Nurullin, L.F.; Grishin, S.N.; Zefirov, A.L. Effect of GABAergic and adrenergic agents on activity of Na+/K+ pump and Cl--cotransport in somatic muscle cells of earthworm Lumbricus Terrestris (2006), Bull. Exp. Biol. Med., 141, 633-635.
[Kreydiyyeh 2006] Kreydiyyeh, S.I.; Markossian, S. Tumor necrosis factor alpha down-regulates the Na+-K+ ATPase and the Na+-K+2Cl- cotransporter in the kidney cortex and medulla (2006), Cytokine, 33, 138-144.
[Liang 2006] Liang, M.; Cai, T.; Tian, J.; Qu, W.; Xie, Z.J. Functional characterization of Src-interacting Na/K-ATPase using RNA interference assay (2006), J. Biol. Chem., 281, 19709-19719.
[White 2006] White, C.; Hamilton, E.; Garcia, A.; Rasmussen, H. PKA inhibits the Na+-K+pump in cadiac myocytes via superoxide (2006), J. Mol. Cell. Cardiol., 41, 744-745.
[Wang Xue 2005] Wang Xue, Q.; Yu Shan, P. Novel regulation of Na, K-ATPase by Src tyrosine kinases in cortical neurons (2005), J. Neurochem., 93, 1515-1523.
[Kang 2004] Kang, Y.; Notomi, T.; Saito, M.; Zhang, W.; Shigemoto, R. Bidirectional interactions between h-channels and Na+-K+ pumps in mesencephalic trigeminal neurons (2004), J. Neurosci., 24, 3694-3702.
[Lee 2005] Lee, S.Y.; Lee, C.O. Inhibition of Na+-K+ pump and L-type Ca2+ channel by glibenclamide in guinea pig ventricular myocytes (2005), J. Pharmacol. Exp. Ther., 312, 61-68.
[Peluffo 2004b] Peluffo, R.D.; Hara, Y.; Berlin, J.R. Quaternary organic amines inhibit Na,K pump current in a voltage-dependent manner: direct evidence of an extracellular access channel in the Na,K-ATPase (2004), J. Gen. Physiol., 123, 249-263.
[Capendeguy 2005] Capendeguy, O.; Horisberger, J.D. The role of the third extracellular loop of the Na+,K+-ATPase alpha subunit in a luminal gating mechanism (2005), J. Physiol., 565, 207-218.
[William 2005] William, M.; Vien, J.; Hamilton, E.; Garcia, A.; Bundgaard, H.; Clarke Ronald, J.; Rasmussen Helge, H. The nitric oxide donor sodium nitroprusside stimulates the Na+-K+ pump in isolated rabbit cardiac myocytes (2005), J. Physiol., 565, 815-825.
[Periyasamy 2005] Periyasamy, S.M.; Liu, J.; Tanta, F.; Kabak, B.; Wakefield, B.; Malhotra, D.; Kennedy, D.J.; Nadoor, A.; Fedorova, O.V.; Gunning, W.; Xie, Z.; Bagrov, A.Y.; Shapiro, J.I. Salt loading induces redistribution of the plasmalemmal Na/K-ATPase in proximal tubule cells (2005), Kidney Int., 67, 1868-1877.
[Yuan 2005] Yuan, Z.; Cai, T.; Tian, J.; Ivanov, A.V.; Giovannucci, D.R.; Xie, Z. Na/K-ATPase tethers phospholipase C and IP3 receptor into a calcium-regulatory complex (2005), Mol. Biol. Cell, 16, 4034-4045.
[Martin 2005] Martin, D.W. Structure-function relationships in the Na+,K+-pump (2005), Semin. Nephrol., 25, 282-291.
[Vinciguerra 2005] Vinciguerra, M.; Mordasini, D.; Vandewalle, A.; Feraille, E. Hormonal and nonhormonal mechanisms of regulation of the NA,K-pump in collecting duct principal cells (2005), Semin. Nephrol., 25, 312-321.
[Feldmann 2007] Feldmann, T.; Glukmann, V.; Medvenev, E.; Shpolansky, U.; Galili, D.; Lichtstein, D.; Rosen, H. Role of endosomal Na+-K+-ATPase and cardiac steroids in the regulation of endocytosis (2007), Am. J. Physiol. Cell Physiol., 293, C885-C896.
[Green 2008] Green, H.J.; Duhamel, T.A.; Stewart, R.D.; Tupling, A.R.; Ouyang, J. Dissociation between changes in muscle Na+-K+-ATPase isoform abundance and activity with consecutive days of exercise and recovery (2008), Am. J. Physiol. Endocrinol. Metab., 294, E761-E767.
[Dempski 2008] Dempski, R.E.; Lustig, J.; Friedrich, T.; Bamberg, E. Structural arrangement and conformational dynamics of the gamma subunit of the Na+/K+-ATPase (2008), Biochemistry, 47, 257-266.
[Bondarenko 2006] Bondarenko, A.; Sagach, V. Na+-K+-ATPase is involved in the sustained ACh-induced hyperpolarization of endothelial cells from rat aorta (2006), Br. J. Pharmacol., 149, 958-965.
[Billimoria 2006] Billimoria, F.R.; Dave, B.N.; Katyare, S.S. Neonatal hypothyroidism alters the kinetic properties of Na+, K+-ATPase in synaptic plasma membranes from rat brain (2006), Brain Res. Bull., 70, 55-61.
[Swift 2007] Swift, F.; Tovsrud, N.; Enger, U.H.; Sjaastad, I.; Sejersted, O.M. The Na+/K+-ATPase alpha2-isoform regulates cardiac contractility in rat cardiomyocytes (2007), Cardiovasc. Res., 75, 109-117.
[Hurtado 2007] Hurtado, M.A.; Racotta, I.S.; Civera, R.; Ibarra, L.; Hernandez-Rodriguez, M.; Palacios, E. Effect of hypo- and hypersaline conditions on osmolality and Na+/K+-ATPase activity in juvenile shrimp (Litopenaeus vannamei) fed low- and high-HUFA diets (2007), Comp. Biochem. Physiol. A, 147, 703-710.
[Lifshitz 2006] Lifshitz, Y.; Lindzen, M.; Garty, H.; Karlish, S.J. Functional interactions of phospholemman (PLM) (FXYD1) with Na+,K+-ATPase. Purification of alpha1/beta1/PLM complexes expressed in Pichia pastoris (2006), J. Biol. Chem., 281, 15790-15799.
[Rodacker 2006] Rodacker, V.; Toustrup-Jensen, M.; Vilsen, B. Mutations Phe785Leu and Thr618Met in Na+,K+-ATPase, associated with familial rapid-onset dystonia parkinsonism, interfere with Na+ interaction by distinct mechanisms (2006), J. Biol. Chem., 281, 18539-18548.
[Krinulovic 2006] Krinulovic, K.S.; Vasic, V.M. Interaction of some Pd(II) complexes with Na+ /K+-ATPase: inhibition, kinetics, prevention and recovery (2006), J. Enzyme Inhib. Med. Chem., 21, 459-465.
[Carageorgiou 2007] Carageorgiou, H.; Pantos, C.; Zarros, A.; Stolakis, V.; Mourouzis, I.; Cokkinos, D.; Tsakiris, S. Changes in acetylcholinesterase, Na+,K+-ATPase, and Mg2+-ATPase activities in the frontal cortex and the hippocampus of hyper- and hypothyroid adult rats (2007), Metab. Clin. Exp., 56, 1104-1110.
[Kim 2006] Kim, C.R.; Sadowska, G.B.; Petersson, K.H.; Merino, M.; Sysyn, G.D.; Padbury, J.F.; Stonestreet, B.S. Effects of postnatal steroids on Na+/K+-ATPase activity and alpha1- and beta1-subunit protein expression in the cerebral cortex and renal cortex of newborn lambs (2006), Reprod. Fertil. Dev., 18, 413-423.
[Chen 2010] Chen, R.J.; Chung, T.Y.; Li, F.Y.; Yang, W.H.; Jinn, T.R.; Tzen, J.T. Steroid-like compounds in Chinese medicines promote blood circulation via inhibition of Na+/K+ -ATPase (2010), Acta Pharmacol. Sin., 31, 696-702.
[Benziane 2009] Benziane, B.; Bjoernholm, M.; Lantier, L.; Viollet, B.; Zierath, J.R.; Chibalin, A.V. AMP-activated protein kinase activator A-769662 is an inhibitor of the Na+-K+-ATPase (2009), Am. J. Physiol. Cell Physiol., 297, C1554-C1566.
[Ochiai 2009] Ochiai, H.; Takeda, K.; Soeda, S.; Tahara, Y.; Takenaka, H.; Abe, K.; Hayashi, Y.; Noguchi, S.; Inoue, M.; Schwarz, S.; Schwarz, W.; Kawamura, M. Epigallocatechin-3-gallate is an inhibitor of Na+, K+-ATPase by favoring the E1 conformation (2009), Biochem. Pharmacol., 78, 1069-1074.
[Takada 2009] Takada, Y.; Matsuo, K.; Ogura, H.; Bai, L.; Toki, A.; Wang, L.; Ando, M.; Kataoka, T. Odoroside A and ouabain inhibit Na+/K+-ATPase and prevent NF-kappaB-inducible protein expression by blocking Na+-dependent amino acid transport (2009), Biochem. Pharmacol., 78, 1157-1166.
[Gramigni 2009] Gramigni, E.; Tadini-Buoninsegni, F.; Bartolommei, G.; Santini, G.; Chelazzi, G.; Moncelli, M.R. Inhibitory effect of Pb2+ on the transport cycle of the Na+,K+-ATPase (2009), Chem. Res. Toxicol., 22, 1699-1704.
[Zhang 2010] Zhang, Y.R.; Yuan, Z.Y. Dopamine-mediated inhibition of renal Na+/K+-ATPase in HK-2 cells is reduced by ouabain (2010), Clin. Exp. Pharmacol. Physiol., 37, 613-618.
[Liu 2009] Liu, Y.; Yang, J.; Ren, H.; He, D.; Pascua, A.; Armando, M.I.; Yang, C.; Zhou, L.; Felder, R.A.; Jose, P.A.; Zeng, C. Inhibitory effect of ETB receptor on Na+-K+ ATPase activity by extracellular Ca(2+) entry and Ca(2+) release from the endoplasmic reticulum in renal proximal tubule cells (2009), Hypertens. Res., 32, 846-852.
[Potter 2009] Potter, T.; Hauck, C.; Pocas, E.S.; Diedrichs, H.; Adam, C.; Reuter, H.; Wittwer, T.; Wahlers, T.; da Silva, A.J.; Costa, P.R.; Noel, F.; Mueller-Ehmsen, J. Inhibition of the alpha1beta1 isoform of the Na, K-ATPase by 8-methoxycoumestrol without positive inotropic effect in human myocardium - novel aspects of cardiac glycoside pharmacology (2009), J. Cardiovasc. Pharmacol., 54, 10-15.
[Sapia 2010] Sapia, L.; Palomeque, J.; Mattiazzi, A.; Petroff, M.V. Na+/K+-ATPase inhibition by ouabain induces CaMKII-dependent apoptosis in adult rat cardiac myocytes (2010), J. Mol. Cell. Cardiol., 49, 459-468.
[Piacente 2009] Piacente, S.; Masullo, M.; De Neve, N.; Dewelle, J.; Hamed, A.; Kiss, R.; Mijatovic, T. Cardenolides from Pergularia tomentosa display cytotoxic activity resulting from their potent inhibition of Na+/K+-ATPase (2009), J. Nat. Prod., 72, 1087-1091.
[Bruening 2009] Bruening, C.A.; Prigol, M.; Barancelli, D.A.; Nogueira, C.W.; Zeni, G. Disubstituted diaryl diselenides inhibit delta-ALA-D and Na+, K+-ATPase activities in rat brain homogenates in vitro (2009), Mol. Cell. Biochem., 332, 17-24.
[Garcia 2010] Garcia, D.G.; Amorim, L.M.; de Castro Faria, M.V.; Freire, A.S.; Santelli, R.E.; Da Fonseca, C.O.; Quirico-Santos, T.; Burth, P. The anticancer drug perillyl alcohol is a Na/K-ATPase inhibitor (2010), Mol. Cell. Biochem., 345, 29-34.
[Nguyen 2009] Nguyen, K.T.; Shin, J.W.; Rae, C.; Nanitsos, E.K.; Acosta, G.B.; Pow, D.V.; Buljan, V.; Bennett, M.R.; Else, P.L.; Balcar, V.J. Rottlerin inhibits (Na+, K+)-ATPase activity in brain tissue and alters D-aspartate dependent redistribution of glutamate transporter GLAST in cultured astrocytes (2009), Neurochem. Res., 34, 1767-1774.
[Botta 2010] Botta, P.; de Souza, F.M.; Sangrey, T.; De Schutter, E.; Valenzuela, C.F. Alcohol excites cerebellar Golgi cells by inhibiting the Na+/K+ ATPase (2010), Neuropsychopharmacology, 35, 1984-1996.
[Ogawa 2009] Ogawa, H.; Shinoda, T.; Cornelius, F.; Toyoshima, C. Crystal structure of the sodium-potassium pump (Na+,K+-ATPase) with bound potassium and ouabain (2009), Proc. Natl. Acad. Sci. USA, 106, 13742-13747.
[Tipsmark 2011] Tipsmark, C.K.; Breves, J.P.; Seale, A.P.; Lerner, D.T.; Hirano, T.; Grau, E.G. Switching of Na+, K+-ATPase isoforms by salinity and prolactin in the gill of a cichlid fish (2011), J. Endocrinol., 209, 237-244.
[Cramp 2010] Cramp, R.L.; Hudson, N.J.; Franklin, C.E. Activity, abundance, distribution and expression of Na+/K+-ATPase in the salt glands of Crocodylus porosus following chronic saltwater acclimation (2010), J. Exp. Biol., 213, 1301-1308.
[Galarza-Munoz 2011] Galarza-Munoz, G.; Soto-Morales, S.I.; Holmgren, M.; Rosenthal, J.J. Physiological adaptation of an Antarctic Na+/K+-ATPase to the cold (2011), J. Exp. Biol., 214, 2164-2174.
[Yatime 2011] Yatime, L.; Laursen, M.; Morth, J.P.; Esmann, M.; Nissen, P.; Fedosova, N.U. Structural insights into the high affinity binding of cardiotonic steroids to the Na+,K+-ATPase (2011), J. Struct. Biol., 174, 296-306.
[Li 2014] Li, J.; Wang, J.; Yang, L.; Chen, Y.; Yang, Z. Changes in plasma osmolality and Na+/K+ ATPase activity of juvenile obscure puffer Takifugu obscurus following salinity challenge (2014), Biochem. Syst. Ecol., 56, 111-117.
[Panin 2014] Panin, L.; Mokrushnikov, P. The action of androgens on Na+,K+-ATPase activity of erythrocyte membranes (2014), Biophysics, 59, 98-104.
[Armesto 2015] Armesto, P.; Infante, C.; Cousin, X.; Ponce, M.; Manchado, M. Molecular and functional characterization of seven Na+/K+-ATPase beta subunit paralogs in Senegalese sole (Solea senegalensis Kaup, 1858) (2015), Comp. Biochem. Physiol. B, 182, 14-26.
[Langenbacher 2012] Langenbacher, A.; Huang, J.; Chen, Y.; Chen, J. Sodium pump activity in the yolk syncytial layer regulates zebrafish heart tube morphogenesis (2012), Dev. Biol., 362, 263-270.
[Holm 2015] Holm, R.; Einholm, A.P.; Andersen, J.P.; Vilsen, B. Rescue of Na+ affinity in aspartate 928 mutants of Na+,K+-ATPase by secondary mutation of glutamate 314 (2015), J. Biol. Chem., 290, 9801-9811.
[Galva 2012] Galva, C.; Artigas, P.; Gatto, C. Nuclear Na+/K+-ATPase plays an active role in nucleoplasmic Ca2+ homeostasis (2012), J. Cell Sci., 125, 6137-6147.
[Doganli 2012] Doganli, C.; Kjaer-Sorensen, K.; Knoeckel, C.; Beck, H.C.; Nyengaard, J.R.; Honore, B.; Nissen, P.; Ribera, A.; Oxvig, C.; Lykke-Hartmann, K. The alpha2Na+/K+-ATPase is critical for skeletal and heart muscle function in zebrafish (2012), J. Cell Sci., 125, 6166-6175.
[Petrovic 2013] Petrovic, V.; Colovic, M.; Krstic, D.; Vujacic, A.; Petrovic, S.; Joksic, G.; Bugarcic, A.; Vasic, V. In vitro effects of some gold complexes on Na+/K+ ATPase activity and cell proliferation (2013), J. Inorg. Biochem., 124, 35-41.
[Franca 2013] Franca, J.L.; Pinto, M.R.; Lucena, M.N.; Garcon, D.P.; Valenti, W.C.; McNamara, J.C.; Leone, F.A. Subcellular localization and kinetic characterization of a gill (Na+, K+)-ATPase from the giant freshwater prawn Macrobrachium rosenbergii (2013), J. Membr. Biol., 246, 529-543.
[Leone 2015] Leone, F.A.; Lucena, M.N.; Rezende, L.A.; Garcon, D.P.; Pinto, M.R.; Mantelatto, F.L.; McNamara, J.C. A kinetic characterization of (Na+, K+)-ATPase activity in the gills of the pelagic seabob shrimp Xiphopenaeus kroyeri (Decapoda, Penaeidae) (2015), J. Membr. Biol., 248, 257-272.
[de Juan-Sanz 2013] de Juan-Sanz, J.; Nunez, E.; Villarejo-Lopez, L.; Perez-Hernandez, D.; Rodriguez-Fraticelli, A.E.; Lopez-Corcuera, B.; Vazquez, J.; Aragon, C. Na+/K+-ATPase is a new interacting partner for the neuronal glycine transporter GlyT2 that downregulates its expression in vitro and in vivo (2013), J. Neurosci., 33, 14269-14281.
[Berret 2013] Berret, E.; Nehme, B.; Henry, M.; Toth, K.; Drolet, G.; Mouginot, D. Regulation of central Na+ detection requires the cooperative action of the NaX channel and alpha1 isoform of Na+/K+-ATPase in the Na+-sensor neuronal population (2013), J. Neurosci., 33, 3067-3078.
[Sibarov 2012] Sibarov, D.A.; Bolshakov, A.E.; Abushik, P.A.; Krivoi, I.I.; Antonov, S.M. Na+,K+-ATPase functionally interacts with the plasma membrane Na+,Ca2+ exchanger to prevent Ca2+ overload and neuronal apoptosis in excitotoxic stress (2012), J. Pharmacol. Exp. Ther., 343, 596-607.
[Qiang 2013] Qiang, J.; Wang, H.; Kpundeh, M.; He, J.; Xu, P. Effect of water temperature, salinity, and their interaction on growth, plasma osmolality, and gill Na+, K+-ATPase activity in juvenile GIFT tilapia Oreochromis niloticus (L.) (2013), J. Therm. Biol., 38, 331-338.
[Yang 2014] Yang, P.; Cartwright, C.; Efuet, E.; Hamilton, S.R.; Wistuba, I.I.; Menter, D.; Addington, C.; Shureiqi, I.; Newman, R.A. Cellular location and expression of Na+, K+ -ATPase alpha subunits affect the anti-proliferative activity of oleandrin (2014), Mol. Carcinog., 53, 253-263.
[Kanai 2013] Kanai, R.; Ogawa, H.; Vilsen, B.; Cornelius, F.; Toyoshima, C. Crystal structure of a Na+-bound Na+,K+-ATPase preceding the E1P state (2013), Nature, 502, 201-206.
[Scherzer 2015] Scherzer, P.; Gal-Moscovici, A.; Sheikh-Hamad, D.; Popovtzer, M.M. Sodium-pump gene-expression, protein abundance and enzyme activity in isolated nephron segments of the aging rat kidney (2015), Physiol. Rep., 3, e12369.
[Ching 2015] Ching, B.; Woo, J.M.; Hiong, K.C.; Boo, M.V.; Choo, C.Y.; Wong, W.P.; Chew, S.F.; Ip, Y.K. Na+/K+-ATPase alpha-subunit (Nkaalpha) isoforms and their mRNA expression levels, overall Nkaalpha protein abundance, and kinetic properties of Nka in the skeletal muscle and three electric organs of the electric eel, Electrophorus electricus (2015), PLoS ONE, 10, e0118352.
[Oliveira 2015] Oliveira, T.N.; Possidonio, A.C.; Soares, C.P.; Ayres, R.; Costa, M.L.; Quintas, L.E.; Mermelstein, C. The role of Na+/K+-ATPase during chick skeletal myogenesis (2015), PLoS ONE, 10, e0120940.
[Chen 2013] Chen, X.L.; Wee, N.L.; Hiong, K.C.; Ong, J.L.; Chng, Y.R.; Ching, B.; Wong, W.P.; Chew, S.F.; Ip, Y.K. Properties and expression of Na+/K+-ATPase alpha-subunit isoforms in the brain of the swamp eel, Monopterus albus, which has unusually high brain ammonia tolerance (2013), PLoS ONE, 8, e84298.
[Booth 2014] Booth, A.E.; Tarafder, A.K.; Hume, A.N.; Recchi, C.; Seabra, M.C. A role for Na+,K+-ATPase alpha1 in regulating Rab27a localisation on melanosomes (2014), PLoS ONE, 9, e102851.
[Dias 2014] Dias, F.M.; Ribeiro, R.F.; Fernandes, A.A.; Fiorim, J.; Travaglia, T.C.; Vassallo, D.V.; Stefanon, I. Na+K+-ATPase activity and K+ channels differently contribute to vascular relaxation in male and female rats (2014), PLoS ONE, 9, e106345.
[Sepp 2014] Sepp, M.; Sokolova, N.; Jugai, S.; Mandel, M.; Peterson, P.; Vendelin, M. Tight coupling of Na+/K+-ATPase with glycolysis demonstrated in permeabilized rat cardiomyocytes (2014), PLoS ONE, 9, e99413.
[Roy 2013] Roy, M.; Sivan-Loukianova, E.; Eberl, D.F. Cell-type-specific roles of Na+/K+ ATPase subunits in Drosophila auditory mechanosensation (2013), Proc. Natl. Acad. Sci. USA, 110, 181-186.
[Laursen 2015] Laursen, M.; Gregersen, J.L.; Yatime, L.; Nissen, P.; Fedosova, N.U. Structures and characterization of digoxin- and bufalin-bound Na+,K+-ATPase compared with the ouabain-bound complex (2015), Proc. Natl. Acad. Sci. USA, 112, 1755-1760.
[Thundathil 2012] Thundathil, J.C.; Rajamanickam, G.D.; Kastelic, J.P.; Newton, L.D. The effects of increased testicular temperature on testis-specific isoform of Na+/K+ -ATPase in sperm and its role in spermatogenesis and sperm function (2012), Reprod. Domest. Anim., 47 Suppl 4, 170-177.
[Hickey 2012] Hickey, K.D.; Buhr, M.M. Characterization of Na+K+-ATPase in bovine sperm (2012), Theriogenology, 77, 1369-1380.
[Gregersen 2016] Gregersen, J.; Mattle, D.; Fedosova, N.; Nissen, P.; Reinhard, L. Isolation, crystallization and crystal structure determination of bovine kidney Na+,K+-ATPase (2016), Acta Crystallogr. Sect. F, 72, 282-287 .
[Sampaio 2018] Sampaio, L.S.; Iannotti, F.A.; Veneziani, L.; Borelli-Torres, R.T.; De Maio, F.; Piscitelli, F.; Reis, R.A.M.; Di Marzo, V.; Einicker-Lamas, M. Experimental ischemia/reperfusion model impairs endocannabinoid signaling and Na+/K+ ATPase expression and activity in kidney proximal tubule cells (2018), Biochem. Pharmacol., 154, 482-491 .
[Geng 2016] Geng, L.; Tong, G.; Jiang, H.; Xu, W. Effect of salinity and alkalinity on Luciobarbus capito gill Na+/K+-ATPase enzyme activity, plasma ion concentration, and osmotic pressure (2016), BioMed Res. Int., 2016, 4605839 .
[Wu 2018] Wu, Q.; Chen, P.; Tu, G.; Li, M.; Pan, B.; Guo, Y.; Zhai, J.; Fu, H. Synthesis and evaluation of panaxatriol derivatives as Na+, K+-ATPase inhibitors (2018), Bioorg. Med. Chem. Lett., 28, 2885-2889 .
[Liang 2017] Liang, G.; Chung, T.; Guo, J.; Zhang, R.; Xü, W.; Tzen, J.; Jiang, R. Novel cinobufagin oxime ether derivatives as potential Na+/K+-ATPase inhibitors Synthesis, biological screening and molecular docking (2017), Chem. Res. Chin. Univ., 33, 378-383 .
[Stecyk 2017] Stecyk, J.A.; Farrell, A.P.; Vornanen, M. Na+/K+-ATPase activity in the anoxic turtle (Trachemys scripta) brain at different acclimation temperature (2017), Comp. Biochem. Physiol. A, 206, 11-16 .
[Zhu 2018] Zhu, H.; Liu, Z.; Gao, F.; Lu, M.; Liu, Y.; Su, H.; Ma, D.; Ke, X.; Wang, M.; Cao, J.; Yi, M. Characterization and expression of Na+/K+-ATPase in gills and kidneys of the teleost fish Oreochromis mossambicus, Oreochromis urolepis hornorum and their hybrids in response to salinity challenge (2018), Comp. Biochem. Physiol. A, 224, 1-10 .
[Fabri 2019] Fabri, L.M.; Lucena, M.N.; Garcon, D.P.; Moraes, C.M.; McNamara, J.C.; Leone, F.A. Kinetic characterization of the gill (Na+, K+)-ATPase in a hololimnetic population of the diadromous Amazon River shrimp Macrobrachium amazonicum (Decapoda, Palaemonidae) (2019), Comp. Biochem. Physiol. B, 227, 64-74 .
[Monti 2018] Monti, J.L.E.; Montes, M.R.; Rossi, R.C. Steady-state analysis of enzymes with non-Michaelis-Menten kinetics The transport mechanism of Na+/K+-ATPase (2018), J. Biol. Chem., 293, 1373-1385 .
[Antunes 2017] Antunes, C.D.; Lucena, M.N.; Garcon, D.P.; Leone, F.A.; McNamara, J.C. Low salinity-induced alterations in epithelial ultrastructure, Na+/K+-ATPase immunolocalization and enzyme kinetic characteristics in the gills of the thinstripe hermit crab, Clibanarius vittatus (Anomura, Diogenidae) (2017), J. Exp. Zool. A, 327, 380-397 .
[Farias 2017] Farias, D.L.; Lucena, M.N.; Garcon, D.P.; Mantelatto, F.L.; McNamara, J.C.; Leone, F.A. A kinetic characterization of the gill (Na+, K+)-ATPase from the semi-terrestrial mangrove crab Cardisoma guanhumi Latreille, 1825 (Decapoda, Brachyura) (2017), J. Membr. Biol., 250, 517-534 .
[Lucena 2017] Lucena, M.N.; Garcon, D.P.; Fontes, C.F.; McNamara, J.C.; Leone, F.A. Polyamines regulate phosphorylation-dephosphorylation kinetics in a crustacean gill (Na+, K+)-ATPase (2017), Mol. Cell. Biochem., 429, 187-198 .
[Ramalho 2018] Ramalho, J.B.; Izaguirry, A.P.; Soares, M.B.; Spiazzi, C.C.; Pavin, N.F.; Affeldt, R.F.; Luedtke, D.S.; Pinton, S.; Santos, F.W.; Prigol, M. Selenofuranoside improves long-term memory deficits in rats after exposure to monosodium glutamate Involvement of Na+, K+-ATPase activity (2018), Physiol. Behav., 184, 27-33 .
[El Moussawi 2018] El Moussawi, L.; Chakkour, M.; Kreydiyyeh, S.I. Epinephrine modulates Na+/K+ ATPase activity in Caco-2 cells via Src, p38MAPK, ERK and PGE2 (2018), PLoS ONE, 13, e0193139 .
[Kim 2016] Kim, H.; Lim, B.; Kim, B.; Lee, Y. Effects of heavy metals on transcription and enzyme activity of Na+/K+-ATPase in the monogonont rotifer, Brachionus koreanus (2016), Toxicol. Environ. Health Sci., 8, 128-134 .
[Hansen 2021] Hansen, N.; Madsen, S.; Brauckhoff, M.; Heuer, R.; Schlenker, L.; Engelund, M.; Grosell, M. Magnesium transport in the aglomerular kidney of the Gulf toadfish (Opsanus beta) (2021), J. Comp. Physiol. B, 191, 865-880.